PathWhiz transport with no transporter recorded (Bos taurus)

PE(18:3(9Z,12Z,15Z)/20:4(8Z,11Z,14Z,17Z)): Mitochondrial Inner Membrane => Mitochondrial membrane
PE(18:3(9Z,12Z,15Z)/20:4(8Z,11Z,14Z,17Z)): Endoplasmic Reticulum Membrane => Mitochondrial membrane
PC(18:3(9Z,12Z,15Z)/20:4(8Z,11Z,14Z,17Z)): Endoplasmic Reticulum Membrane <=> Mitochondrial membrane
PE(18:3(9Z,12Z,15Z)/20:5(5Z,8Z,11Z,14Z,17Z)): Mitochondrial Inner Membrane => Mitochondrial membrane
PE(18:3(9Z,12Z,15Z)/20:5(5Z,8Z,11Z,14Z,17Z)): Endoplasmic Reticulum Membrane => Mitochondrial membrane
PC(18:3(9Z,12Z,15Z)/20:5(5Z,8Z,11Z,14Z,17Z)): Endoplasmic Reticulum Membrane <=> Mitochondrial membrane
PE(18:3(9Z,12Z,15Z)/22:0): Mitochondrial Inner Membrane => Mitochondrial membrane
PE(18:3(9Z,12Z,15Z)/22:0): Endoplasmic Reticulum Membrane => Mitochondrial membrane
PC(18:3(9Z,12Z,15Z)/22:0): Endoplasmic Reticulum Membrane <=> Mitochondrial membrane
PE(18:3(9Z,12Z,15Z)/22:1(13Z)): Mitochondrial Inner Membrane => Mitochondrial membrane
PE(18:3(9Z,12Z,15Z)/22:1(13Z)): Endoplasmic Reticulum Membrane => Mitochondrial membrane
PC(18:3(9Z,12Z,15Z)/22:1(13Z)): Endoplasmic Reticulum Membrane <=> Mitochondrial membrane
PE(18:3(9Z,12Z,15Z)/22:2(13Z,16Z)): Mitochondrial Inner Membrane => Mitochondrial membrane
PE(18:3(9Z,12Z,15Z)/22:2(13Z,16Z)): Endoplasmic Reticulum Membrane => Mitochondrial membrane
PC(18:3(9Z,12Z,15Z)/22:2(13Z,16Z)): Endoplasmic Reticulum Membrane <=> Mitochondrial membrane
PE(18:3(9Z,12Z,15Z)/22:4(7Z,10Z,13Z,16Z)): Mitochondrial Inner Membrane => Mitochondrial membrane
PE(18:3(9Z,12Z,15Z)/22:4(7Z,10Z,13Z,16Z)): Endoplasmic Reticulum Membrane => Mitochondrial membrane
PC(18:3(9Z,12Z,15Z)/22:4(7Z,10Z,13Z,16Z)): Endoplasmic Reticulum Membrane <=> Mitochondrial membrane
PE(18:3(9Z,12Z,15Z)/22:5(4Z,7Z,10Z,13Z,16Z)): Mitochondrial Inner Membrane => Mitochondrial membrane
PE(18:3(9Z,12Z,15Z)/22:5(4Z,7Z,10Z,13Z,16Z)): Endoplasmic Reticulum Membrane => Mitochondrial membrane
PC(18:3(9Z,12Z,15Z)/22:5(4Z,7Z,10Z,13Z,16Z)): Endoplasmic Reticulum Membrane <=> Mitochondrial membrane
PE(18:3(9Z,12Z,15Z)/22:5(7Z,10Z,13Z,16Z,19Z)): Mitochondrial Inner Membrane => Mitochondrial membrane
PE(18:3(9Z,12Z,15Z)/22:5(7Z,10Z,13Z,16Z,19Z)): Endoplasmic Reticulum Membrane => Mitochondrial membrane
PC(18:3(9Z,12Z,15Z)/22:5(7Z,10Z,13Z,16Z,19Z)): Endoplasmic Reticulum Membrane <=> Mitochondrial membrane
PE(18:3(9Z,12Z,15Z)/22:6(4Z,7Z,10Z,13Z,16Z,19Z)): Mitochondrial Inner Membrane => Mitochondrial membrane
PE(18:3(9Z,12Z,15Z)/22:6(4Z,7Z,10Z,13Z,16Z,19Z)): Endoplasmic Reticulum Membrane => Mitochondrial membrane
PC(18:3(9Z,12Z,15Z)/22:6(4Z,7Z,10Z,13Z,16Z,19Z)): Endoplasmic Reticulum Membrane <=> Mitochondrial membrane
PE(18:3(9Z,12Z,15Z)/24:0): Mitochondrial Inner Membrane => Mitochondrial membrane
PE(18:3(9Z,12Z,15Z)/24:0): Endoplasmic Reticulum Membrane => Mitochondrial membrane
PC(18:3(9Z,12Z,15Z)/24:0): Endoplasmic Reticulum Membrane <=> Mitochondrial membrane
PE(18:3(9Z,12Z,15Z)/24:1(15Z)): Mitochondrial Inner Membrane => Mitochondrial membrane
PE(18:3(9Z,12Z,15Z)/24:1(15Z)): Endoplasmic Reticulum Membrane => Mitochondrial membrane
PC(18:3(9Z,12Z,15Z)/24:1(15Z)): Endoplasmic Reticulum Membrane <=> Mitochondrial membrane
PE(18:4(6Z,9Z,12Z,15Z)/18:4(6Z,9Z,12Z,15Z)): Mitochondrial Inner Membrane => Mitochondrial membrane
PE(18:4(6Z,9Z,12Z,15Z)/18:4(6Z,9Z,12Z,15Z)): Endoplasmic Reticulum Membrane => Mitochondrial membrane
PC(18:4(6Z,9Z,12Z,15Z)/18:4(6Z,9Z,12Z,15Z)): Endoplasmic Reticulum Membrane <=> Mitochondrial membrane
PE(18:4(6Z,9Z,12Z,15Z)/20:0): Mitochondrial Inner Membrane => Mitochondrial membrane
PE(18:4(6Z,9Z,12Z,15Z)/20:0): Endoplasmic Reticulum Membrane => Mitochondrial membrane
PC(18:4(6Z,9Z,12Z,15Z)/20:0): Endoplasmic Reticulum Membrane <=> Mitochondrial membrane
PE(18:4(6Z,9Z,12Z,15Z)/20:1(11Z)): Mitochondrial Inner Membrane => Mitochondrial membrane
PE(18:4(6Z,9Z,12Z,15Z)/20:1(11Z)): Endoplasmic Reticulum Membrane => Mitochondrial membrane
PC(18:4(6Z,9Z,12Z,15Z)/20:1(11Z)): Endoplasmic Reticulum Membrane <=> Mitochondrial membrane
PE(18:4(6Z,9Z,12Z,15Z)/20:2(11Z,14Z)): Mitochondrial Inner Membrane => Mitochondrial membrane
PE(18:4(6Z,9Z,12Z,15Z)/20:2(11Z,14Z)): Endoplasmic Reticulum Membrane => Mitochondrial membrane
PC(18:4(6Z,9Z,12Z,15Z)/20:2(11Z,14Z)): Endoplasmic Reticulum Membrane <=> Mitochondrial membrane
PE(18:4(6Z,9Z,12Z,15Z)/20:3(5Z,8Z,11Z)): Mitochondrial Inner Membrane => Mitochondrial membrane
PE(18:4(6Z,9Z,12Z,15Z)/20:3(5Z,8Z,11Z)): Endoplasmic Reticulum Membrane => Mitochondrial membrane
PC(18:4(6Z,9Z,12Z,15Z)/20:3(5Z,8Z,11Z)): Endoplasmic Reticulum Membrane <=> Mitochondrial membrane
PE(18:4(6Z,9Z,12Z,15Z)/20:3(8Z,11Z,14Z)): Mitochondrial Inner Membrane => Mitochondrial membrane
PE(18:4(6Z,9Z,12Z,15Z)/20:3(8Z,11Z,14Z)): Endoplasmic Reticulum Membrane => Mitochondrial membrane
PC(18:4(6Z,9Z,12Z,15Z)/20:3(8Z,11Z,14Z)): Endoplasmic Reticulum Membrane <=> Mitochondrial membrane
PE(18:4(6Z,9Z,12Z,15Z)/20:4(5Z,8Z,11Z,14Z)): Mitochondrial Inner Membrane => Mitochondrial membrane
PE(18:4(6Z,9Z,12Z,15Z)/20:4(5Z,8Z,11Z,14Z)): Endoplasmic Reticulum Membrane => Mitochondrial membrane
PC(18:4(6Z,9Z,12Z,15Z)/20:4(5Z,8Z,11Z,14Z)): Endoplasmic Reticulum Membrane <=> Mitochondrial membrane
PE(18:4(6Z,9Z,12Z,15Z)/20:4(8Z,11Z,14Z,17Z)): Mitochondrial Inner Membrane => Mitochondrial membrane
PE(18:4(6Z,9Z,12Z,15Z)/20:4(8Z,11Z,14Z,17Z)): Endoplasmic Reticulum Membrane => Mitochondrial membrane
PC(18:4(6Z,9Z,12Z,15Z)/20:4(8Z,11Z,14Z,17Z)): Endoplasmic Reticulum Membrane <=> Mitochondrial membrane
PE(18:4(6Z,9Z,12Z,15Z)/20:5(5Z,8Z,11Z,14Z,17Z)): Mitochondrial Inner Membrane => Mitochondrial membrane
PE(18:4(6Z,9Z,12Z,15Z)/20:5(5Z,8Z,11Z,14Z,17Z)): Endoplasmic Reticulum Membrane => Mitochondrial membrane
PC(18:4(6Z,9Z,12Z,15Z)/20:5(5Z,8Z,11Z,14Z,17Z)): Endoplasmic Reticulum Membrane <=> Mitochondrial membrane
PE(18:4(6Z,9Z,12Z,15Z)/22:0): Mitochondrial Inner Membrane => Mitochondrial membrane
PE(18:4(6Z,9Z,12Z,15Z)/22:0): Endoplasmic Reticulum Membrane => Mitochondrial membrane
PC(18:4(6Z,9Z,12Z,15Z)/22:0): Endoplasmic Reticulum Membrane <=> Mitochondrial membrane
PE(18:4(6Z,9Z,12Z,15Z)/22:1(13Z)): Mitochondrial Inner Membrane => Mitochondrial membrane
PE(18:4(6Z,9Z,12Z,15Z)/22:1(13Z)): Endoplasmic Reticulum Membrane => Mitochondrial membrane
PC(18:4(6Z,9Z,12Z,15Z)/22:1(13Z)): Endoplasmic Reticulum Membrane <=> Mitochondrial membrane
PE(18:4(6Z,9Z,12Z,15Z)/22:2(13Z,16Z)): Mitochondrial Inner Membrane => Mitochondrial membrane
PE(18:4(6Z,9Z,12Z,15Z)/22:2(13Z,16Z)): Endoplasmic Reticulum Membrane => Mitochondrial membrane
PC(18:4(6Z,9Z,12Z,15Z)/22:2(13Z,16Z)): Endoplasmic Reticulum Membrane <=> Mitochondrial membrane
PE(18:4(6Z,9Z,12Z,15Z)/22:4(7Z,10Z,13Z,16Z)): Mitochondrial Inner Membrane => Mitochondrial membrane
PE(18:4(6Z,9Z,12Z,15Z)/22:4(7Z,10Z,13Z,16Z)): Endoplasmic Reticulum Membrane => Mitochondrial membrane
PC(18:4(6Z,9Z,12Z,15Z)/22:4(7Z,10Z,13Z,16Z)): Endoplasmic Reticulum Membrane <=> Mitochondrial membrane
PE(18:4(6Z,9Z,12Z,15Z)/22:5(4Z,7Z,10Z,13Z,16Z)): Mitochondrial Inner Membrane => Mitochondrial membrane
PE(18:4(6Z,9Z,12Z,15Z)/22:5(4Z,7Z,10Z,13Z,16Z)): Endoplasmic Reticulum Membrane => Mitochondrial membrane
PC(18:4(6Z,9Z,12Z,15Z)/22:5(4Z,7Z,10Z,13Z,16Z)): Endoplasmic Reticulum Membrane <=> Mitochondrial membrane
PE(18:4(6Z,9Z,12Z,15Z)/22:5(7Z,10Z,13Z,16Z,19Z)): Mitochondrial Inner Membrane => Mitochondrial membrane
PE(18:4(6Z,9Z,12Z,15Z)/22:5(7Z,10Z,13Z,16Z,19Z)): Endoplasmic Reticulum Membrane => Mitochondrial membrane
PC(18:4(6Z,9Z,12Z,15Z)/22:5(7Z,10Z,13Z,16Z,19Z)): Endoplasmic Reticulum Membrane <=> Mitochondrial membrane
PE(18:4(6Z,9Z,12Z,15Z)/22:6(4Z,7Z,10Z,13Z,16Z,19Z)): Mitochondrial Inner Membrane => Mitochondrial membrane
PE(18:4(6Z,9Z,12Z,15Z)/22:6(4Z,7Z,10Z,13Z,16Z,19Z)): Endoplasmic Reticulum Membrane => Mitochondrial membrane
PC(18:4(6Z,9Z,12Z,15Z)/22:6(4Z,7Z,10Z,13Z,16Z,19Z)): Endoplasmic Reticulum Membrane <=> Mitochondrial membrane
PE(18:4(6Z,9Z,12Z,15Z)/24:0): Mitochondrial Inner Membrane => Mitochondrial membrane
PE(18:4(6Z,9Z,12Z,15Z)/24:0): Endoplasmic Reticulum Membrane => Mitochondrial membrane
PC(18:4(6Z,9Z,12Z,15Z)/24:0): Endoplasmic Reticulum Membrane <=> Mitochondrial membrane
PE(18:4(6Z,9Z,12Z,15Z)/24:1(15Z)): Mitochondrial Inner Membrane => Mitochondrial membrane
PE(18:4(6Z,9Z,12Z,15Z)/24:1(15Z)): Endoplasmic Reticulum Membrane => Mitochondrial membrane
PC(18:4(6Z,9Z,12Z,15Z)/24:1(15Z)): Endoplasmic Reticulum Membrane <=> Mitochondrial membrane
PE(20:0/20:0): Mitochondrial Inner Membrane => Mitochondrial membrane
PE(20:0/20:0): Endoplasmic Reticulum Membrane => Mitochondrial membrane
PC(20:0/20:0): Endoplasmic Reticulum Membrane <=> Mitochondrial membrane
PE(20:0/20:1(11Z)): Mitochondrial Inner Membrane => Mitochondrial membrane
PE(20:0/20:1(11Z)): Endoplasmic Reticulum Membrane => Mitochondrial membrane
PC(20:0/20:1(11Z)): Endoplasmic Reticulum Membrane <=> Mitochondrial membrane